# DNA polymerase III subunit delta (holA, b0640, UniProt P28630)

Organism: Escherichia coli K-12 MG1655
EC: 2.7.7.7
Location: Cytoplasmic
General function: Involved in DNA binding
Specific function: DNA polymerase III is a complex, multichain enzyme responsible for most of the replicative synthesis in bacteria. This DNA polymerase also exhibits 3' to 5' exonuclease activity. The delta subunit seems to interact with the gamma subunit to transfer the beta subunit on the DNA

## Reactions
dATP + DNA <=> Pyrophosphate + DNA
dGTP + DNA <=> Pyrophosphate + DNA
dCTP + DNA <=> Pyrophosphate + DNA
Deoxynucleoside triphosphate + DNA <=> Pyrophosphate

## Metabolites
dATP; dCTP; dGTP; Pyrophosphate; Thymidine 5'-triphosphate

## Gene Ontology
Component: DNA polymerase complex; DNA polymerase III complex; macromolecular complex; protein complex
Function: binding; catalytic activity; DNA binding; DNA polymerase activity; DNA-directed DNA polymerase activity; nucleic acid binding; nucleotidyltransferase activity; transferase activity; transferase activity, transferring phosphorus-containing groups
Process: cellular macromolecule metabolic process; DNA metabolic process; DNA replication; macromolecule metabolic process; metabolic process

## References
PMID 9278503, PMID 1400251, PMID 8505303, PMID 16738553, PMID 1575709, PMID 8505304, PMID 8905232, PMID 3316191